Automatic matches of the figure's words to Homo sapiens gene names (unchecked): BMP7, PSEN1, NOTCH1, ADAM10, HES2, HEY1

Caption: Schematic of the Notch pathway. The Notch receptor is synthesized in the rough endoplasmic reticulum as a single polypeptide precursor and proteolytically cleaved in the trans-golgi network by the furin protease, creating a heterodimeric mature receptor that comprises noncovalently associated extracellular and transmembrane subunits. This assembly travels to the cell surface where it interacts with specific transmembrane ligands, such as jagged and δ-like 1. Notch activation can be repressed by BMP7 via an unknown mechanism. Following ligand activation and further proteolytic cleavage by ADAM10 and presenilin-1 (PSEN1) proteases, the Notch intracellular domain (NICD) is released and translocates to the nucleus where it regulates gene expression, converting CSL (C-promoter binding factor (CBF-1), suppressor of hairless (Su(H)), lin-12 and glp-1 (Lag-1)) repressor complexes into activator complexes, and inducing expression of the hairy-enhancer of split genes (eg, HES2 and HEY1).
Paper: The Sex-Determining Region Y-Box 4 and Homeobox C6 Transcriptional Networks in Prostate Cancer Progression . Carlos S. Moreno. Am J Pathol. 2010 Feb;176(2):518-527. PMC2808058, Figure 1
Pathway figure: Schematic of the Notch pathway
